# CSF2RB
Organism: Homo sapiens
Protein name: Cytokine receptor common subunit beta

Ligands in cell-cell communication lists:
1. CSF2 (Granulocyte-macrophage colony-stimulating factor): listed by Baccin 2019 (via LIANA), CellCall (via LIANA), CellTalkDB, ConnectomeDB2025, Guide to Pharmacology (via LIANA), HPMR (via LIANA), LRdb, NicheNet v1, NicheNet v2, OmniPath ligrecextra, Pavlicev 2017, Qiao 2014, Ramilowski 2015, Raredon 2019, connectomeDB2020, iTALK; secreted ligand; literature supported; stimulation; CSF; PMID 2828352, 8278375, 2645577, 10572088, 7957082, 10753826, 1702217, 18692472, 27396825
2. IL3 (Interleukin-3): listed by CellCall (via LIANA), CellTalkDB, ConnectomeDB2025, Guide to Pharmacology (via LIANA), HPMR (via LIANA), LRdb, NicheNet v1, NicheNet v2, OmniPath ligrecextra, Pavlicev 2017, Qiao 2014, Ramilowski 2015, connectomeDB2020, iTALK; secreted ligand; literature supported; stimulation; cytokine; PMID 11700046, 9278420, 1730686, 1777419, 1833064, 29374162, 7957082, 8649415, 18692472
3. IL5 (Interleukin-5): listed by Baccin 2019 (via LIANA), CellCall (via LIANA), CellTalkDB, ConnectomeDB2025, Guide to Pharmacology (via LIANA), LRdb, NicheNet v1, NicheNet v2, OmniPath ligrecextra, Pavlicev 2017, Qiao 2014, Ramilowski 2015, connectomeDB2020, iTALK; secreted ligand; literature supported; stimulation; cytokine; PMID 11748263, 7957082, 1495999, 1833065
4. CSF3 (Granulocyte colony-stimulating factor): listed by Guide to Pharmacology (via LIANA), OmniPath ligrecextra; stimulation
5. ICAM1 (Intercellular adhesion molecule 1): listed by NicheNet v1; predicted
6. ILDR2 (Immunoglobulin-like domain-containing receptor 2): listed by NicheNet v2
7. ITGB1 (Integrin beta-1): listed by NicheNet v1; predicted
8. L-Fucose: listed by MetaLinksDB; metabolite binding; score 800
9. PIK3CB (Phosphatidylinositol 4,5-bisphosphate 3-kinase catalytic subunit beta isoform): listed by NicheNet v1; predicted